Organism: Homo sapiens
Source: miRTarBase
Content: experimentally tested microRNA to target interactions; genes are those of the organism named

Repressed targets with strong evidence (4):
- IRF7 (interferon regulatory factor 7): Luciferase reporter assay, qRT-PCR, Western blot; PMID 26597380
- AMD1 (adenosylmethionine decarboxylase 1): Luciferase reporter assay (site GCCTCTCCAGGTTACTCAGCCA, GCCTCTCCAGGTTACTTCTCCA); PMID 22391449
- ABR (ABR activator of RhoGEF and GTPase): Luciferase reporter assay, Western blotting, qRT-PCR (site GGGGCGGGUGGUGGAACCAGCCCC); PMID 31823748
- IFITM5 (interferon induced transmembrane protein 5): Luciferase reporter assay; PMID 25343121

Weak evidence from HITS-CLIP, PMID 19536157 (7):
- ARHGAP40 (Rho GTPase activating protein 40)
- DAO (D-amino acid oxidase)
- HLA-B (major histocompatibility complex, class I, B)
- SLC2A8 (solute carrier family 2 member 8)
- SLC39A11 (solute carrier family 39 member 11)
- STAC (SH3 and cysteine rich domain)
- ZSCAN25 (zinc finger and SCAN domain containing 25)

Weak evidence from HITS-CLIP, PMID 23313552 (4):
- PCP4L1 (Purkinje cell protein 4 like 1)
- PHLDA2 (pleckstrin homology like domain family A member 2)
- SERPINH1 (serpin family H member 1)
- COX6B1 (cytochrome c oxidase subunit 6B1)

Weak evidence from HITS-CLIP, PMID 23824327 (12):
TET3, POU2F3, MED28, ASB6, LLGL1, GDE1, PTDSS2, RAD54L2, ESRRG, TIAL1, ELK1, SFT2D2

Weak evidence from HITS-CLIP, PMID 27418678 (1):
MATCAP1

Weak evidence from HITS-CLIP, PMID 28735896 (1):
- MAN2B2 (mannosidase alpha class 2B member 2)

Weak evidence from PAR-CLIP, PMID 20371350 (11):
ANKRD13B CACNA1C CDK2 DMRT2 NF2 NIBAN2 RNF4 SAMD4B TAF8 TSKU ZNF703

Weak evidence from PAR-CLIP, PMID 21572407 (1):
- PRELID1 (PRELI domain containing 1)

Weak evidence from PAR-CLIP, PMID 22012620 (2):
FADS6, PODXL

Weak evidence from PAR-CLIP, PMID 22100165 (3):
RGS6, TFPI, TIMM8B

Weak evidence from PAR-CLIP, PMID 23446348 (2):
- SPTBN2 (spectrin beta, non-erythrocytic 2)
- ATP8B1 (ATPase phospholipid transporting 8B1)

Weak evidence from PAR-CLIP, PMID 23592263 (25):
CDCA8, MYL12A, CCNF, SLC27A1, CHAC1, VPS37C, UNK, PLXND1, POM121C, KBTBD12, PRRC2B, TMEM91, FARSA, RTBDN, PPP1R11, MAP3K9, VAV3, HIC2, TMEM109, PHF19, NDOR1, TMEM63C, HMOX1, SYNGR2, SLC35H1

Weak evidence from PAR-CLIP, PMID 26701625 (39):
ABL1, ADGRL1, AKT1S1, BARX2, CAPN15, CBX6, CDC37, CLDN4, COL1A1, DLG5, FBXW8, FGF19, FOXJ2, FOXK1, FSCN1, INAFM1, INTS3, KCNH2, MAP1S, MAPKAPK2, NAA40, NCKAP5L, NECTIN1, NFIC, NFIX,
PEX26, PKM, PTPA, REXO1, RNF40, SLC7A1, SOCS7, TFAP4, TRAF7, TRIM28, U2AF2, XPC, ZBTB46, ZC3H7B

Weak evidence from PAR-CLIP, PMID 27292025 (12):
ABCG8, H2AC18, H2AC19, KDM6B, KLK4, MDK, MYBL2, ORC6, SKI, SLC10A3, SLC12A7, UBALD2

microRNA: hsa-miR-762
